Protoporphyrin-IX biosynthesis in Halobacterium salinarum (strain ATCC 700922 / JCM 11081 / NRC-1) (Halobacterium halobium)

Class: Porphyrin-containing compound metabolism

Sub-pathway: 5-aminolevulinate from L-glutamyl-tRNA(Glu)
Step 1 of 2: Glutamyl-tRNA reductase, gene hemA (VNG_1774G), UniProt Q9HP72, EC 1.2.1.70
  (S)-4-amino-5-oxopentanoate + tRNA(Glu) + NADP(+) = L-glutamyl-tRNA(Glu) + NADPH + H(+) [RHEA:12344]
  Evidence for the pathway: by sequence model
Step 2 of 2: Glutamate-1-semialdehyde 2,1-aminomutase, gene hemL (VNG_2326G), UniProt Q9HMY8, EC 5.4.3.8
  (S)-4-amino-5-oxopentanoate = 5-aminolevulinate [RHEA:14265]
  Cofactors: pyridoxal 5'-phosphate
  Location: Cytoplasm

Sub-pathway: coproporphyrinogen-III from 5-aminolevulinate
Step 2 of 4: Probable porphobilinogen deaminase, gene hemC (VNG_2330G), UniProt Q9HMY5, EC 2.5.1.61
  4 porphobilinogen + H2O = hydroxymethylbilane + 4 NH4(+) [RHEA:13185]
  Cofactors: dipyrromethane
  Function: Tetrapolymerization of the monopyrrole PBG into the hydroxymethylbilane pre-uroporphyrinogen in several discrete steps.
